Organism: Homo sapiens
Type: enzyme
EC: 3.4.24.16
Location: Cytoplasm; Mitochondrion intermembrane space
General function: Involved in metalloendopeptidase activity
Specific function: Hydrolyzes oligopeptides such as neurotensin, bradykinin and dynorphin A
Domains: Peptidase_M3 (PF01432)

Associated metabolites
Bradykinin; Zinc; Dynorphin; Neurotensin

Gene Ontology
Function: hydrolase activity; metalloendopeptidase activity; endopeptidase activity; peptidase activity, acting on l-amino acid peptides; peptidase activity; catalytic activity
Process: macromolecule metabolic process; protein metabolic process; proteolysis; metabolic process

References
PMID 19608861, PMID 18669648, PMID 12168954, PMID 10574462

Protein: Neurolysin, mitochondrial (gene NLN, UniProt Q9BYT8, HMDBP09220, locus 5q12.3); also called Angiotensin-binding protein, MEP, Microsomal endopeptidase, Mitochondrial oligopeptidase M, Neurotensin endopeptidase